Reaction: GTP 7,8-8,9-dihydrolase
KEGG reaction R00424

## Equation
GTP + H2O <=> 7,8-Dihydroneopterin 3'-triphosphate + Formate

## Compounds
H2O (C00001, H2O)
GTP (C00044, C10H16N5O14P3)
Formate (C00058, CH2O2)
7,8-Dihydroneopterin 3'-triphosphate (C04895, C9H16N5O13P3)

## Substrate-product pairs
GTP / 7,8-Dihydroneopterin 3'-triphosphate (RC00292)
GTP / Formate (RC02504)

## Pathways
Biosynthesis of cofactors (map01240)

## Enzymes
GTP cyclohydrolase I (EC 3.5.4.16)

## Orthologs
GTP cyclohydrolase IA (GCH1, folE, K01495): human GCH1; budding yeast FOL2; Arabidopsis AT3G07270; E. coli folE
GTP cyclohydrolase IB (folE2, K09007)
GTP cyclohydrolase I (K22391)

## Comment
four-step reaction (see R00428+R05046+R05048+R04639)

## Cross-references
RHEA: 17476
